Organism: Metallosphaera sedula (strain ATCC 51363 / DSM 5348 / JCM 9185 / NBRC 15509 / TH2)

Sub-pathway: L-tryptophan from chorismate
Step 2 of 5: Anthranilate phosphoribosyltransferase, gene trpD (Msed_1689), UniProt A4YHE2, EC 2.4.2.18
  N-(5-phospho-beta-D-ribosyl)anthranilate + diphosphate = 5-phospho-alpha-D-ribose 1-diphosphate + anthranilate [RHEA:11768]
  Cofactors: Mg(2+)
  Function: Catalyzes the transfer of the phosphoribosyl group of 5-phosphorylribose-1-pyrophosphate (PRPP) to anthranilate to yield N-(5'-phosphoribosyl)-anthranilate (PRA).
  Evidence for the pathway: by sequence model
Step 4 of 5: Indole-3-glycerol phosphate synthase, gene trpC (Msed_1685), UniProt A4YHD8, EC 4.1.1.48
  1-(2-carboxyphenylamino)-1-deoxy-D-ribulose 5-phosphate + H(+) = (1S,2R)-1-C-(indol-3-yl)glycerol 3-phosphate + CO2 + H2O [RHEA:23476]
  Evidence for the pathway: by sequence model

Pathway: L-tryptophan biosynthesis (amino-acid biosynthesis) in Metallosphaera sedula (strain ATCC 51363 / DSM 5348 / JCM 9185 / NBRC 15509 / TH2).
